Organism: Herpetosiphon aurantiacus ATCC 23779
Source: RegPrecise 3
Regulator type: RNA regulatory element
Size: 1 genes in 1 operons
Method: comparative genomics reconstruction; positions are relative to the first gene's start codon

Regulated operons:
Operon glyS
  Element: TCTTGGTGATGAACC... at -346 (score 86.8)
  glyS (Haur_4697): Glycyl-tRNA synthetase (EC 6.1.1.14)

Regulon: T-box(Gly) regulon
Biological process: Amino acid metabolism
Effector: Gly-tRNA
Regulator family: RF00230
Regulog: T-box(Gly) - Chloroflexia
